# GAMAD
Organism: Homo sapiens
Source: UniProt family, family

Members (3):
- DYNLRB1, DYNLRB2, LAMTOR2